# S-acyl fatty acid synthase thioesterase, medium chain (OLAH, UniProt Q9NV23)

Organism: Homo sapiens
EC: 3.1.2.14

## Function
In fatty acid biosynthesis chain termination and release of the free fatty acid product is achieved by hydrolysis of the thio ester by a thioesterase I, a component of the fatty acid synthetase complex. The chain length of the released fatty acid is usually C16. However, in the mammary glands of non-ruminant mammals, and in the uropygial gland of certain waterfowl there exists a second thioesterase which releases medium-chain length fatty acids (C8 to C2) (By similarity).

## Reactions catalysed
Dodecanoic acid => Dodecanoic acid